EC 1.14.14.191: taxane oxetanase 1

Class: Oxidoreductases (EC 1.-.-.-) > Acting on paired donors, with incorporation or reduction of molecular oxygen. The oxygen incorporated need not be derived from O2 (EC 1.14.-.-) > With reduced flavin or flavoprotein as one donor, and incorporation of one atom of oxygen (EC 1.14.14.-)
Reaction catalysed:
- taxa-4(20),11-dien-5alpha-yl acetate + reduced [NADPH--hemoprotein reductase] + O2 = 5,20-epoxytaxa-11-en-4alpha-yl acetate + oxidized [NADPH--hemoprotein reductase] + H2O + H(+)
Rhea reactions: taxa-4(20),11-dien-5alpha-yl acetate + reduced [NADPH--hemoprotein reductase] + O2 = 5,20-epoxytaxa-11-en-4alpha-yl acetate + oxidized [NADPH--hemoprotein reductase] + H2O + H(+) (RHEA:84799); taxa-4(20),11-diene-2alpha,5alpha,7beta,9alpha,10beta,13alpha-hexayl hexaacetate + reduced [NADPH--hemoprotein reductase] + O2 = 1-dehydroxybaccatin IV + oxidized [NADPH--hemoprotein reductase] + H2O + H(+) (RHEA:84847)
Comments:
- A cytochrome P450 (heme thiolate) enzyme.
- Demonstrated in the plant Taxus mairei (Maire's yew).
- It is involved in the biosynthesis of taxol (paclitaxel).
- The reaction involves epoxidation of the 4(20)-double bond followed by rearangement giving the oxetane ring.
- The reaction was demonstrated using taxa-4(20),11-diene-2alpha,5alpha,7beta,9alpha,10beta,13alpha-hexayl hexaacetate.
Cofactors recorded on its proteins: heme (1)
Pathways recorded on its proteins:
- Alkaloid biosynthesis; taxol biosynthesis (1)

Swiss-Prot proteins (1 in 1 organisms):
- Taxus chinensis (Chinese yew) (Taxus wallichiana var. chinensis): TOT1 (A0AA38FCJ6)
